# Transferred to 1.14.14.146
EC 1.14.13.110
Class: Oxidoreductases > Acting on paired donors, with incorporation or reduction of molecular oxygen > With NADH or NADPH as one donor, and incorporation of one atom of oxygen into the other donor

Reactions in KEGG:
- Geranylgeraniol + [Reduced NADPH---hemoprotein reductase] + Oxygen <=> Plaunotol + [Oxidized NADPH---hemoprotein reductase] + H2O (R09122)

Comment:
- Transferred entry: geranylgeraniol 18-hydroxylase. Now EC 1.14.14.146, geranylgeraniol 18-hydroxylase

History:
- EC 1.14.13.110 created 2009, deleted 2018
